RFC5: innate immunity interactions
Curated in InnateDB. Organism: Homo sapiens.

EED interacts with RFC5 (physical association). anti bait coimmunoprecipitation, epithelial cell, prostate gland, PMID 24457600; affinity chromatography technology, PMID 24457600
XIAP interacts with RFC5 (physical association). two hybrid, PMID 25416956